microRNA: hsa-miR-4453
Species: Homo sapiens
Database: miRTarBase
Content: experimentally tested microRNA to target interactions; genes are those of the organism named

Weak evidence from HITS-CLIP, PMID 19536157 (1):
- CUL4A (cullin 4A)

Weak evidence from HITS-CLIP, PMID 23313552 (7):
- CLPX (caseinolytic mitochondrial matrix peptidase chaperone subunit X)
- DENR (density regulated re-initiation and release factor)
- GABPB1 (GA binding protein transcription factor subunit beta 1)
- PDXK (pyridoxal kinase)
- SOAT1 (sterol O-acyltransferase 1)
- TSLIG3B (tRNA splicing ligase complex subunit 3B)
- ZBTB25 (zinc finger and BTB domain containing 25)

Weak evidence from HITS-CLIP, PMID 23824327 (9):
CLPB, DENND5B, DIO2, E2F2, EPB41, HIVEP3, PGBD4, SLC6A6, ZBTB8A

Weak evidence from HITS-CLIP, PMID 28735896 (1):
XPC

Weak evidence from PAR-CLIP, HITS-CLIP, PMID 21572407 (1):
- HOOK1 (hook microtubule tethering protein 1)

Weak evidence from PAR-CLIP, PMID 20371350 (1):
- TOMM40 (translocase of outer mitochondrial membrane 40)

Weak evidence from PAR-CLIP, PMID 21572407 (6):
TRIM4, XPO1, IFNAR2, CALM1, LIN28B, ASB6

Weak evidence from PAR-CLIP, PMID 22012620 (3):
COL18A1, ETV5, LEPROTL1

Weak evidence from PAR-CLIP, PMID 22100165 (27):
AEN, ANXA11, APCDD1, CCDC9B, COX11P1, FBXO11, FMNL3, FXYD2, GMNC, HES2, MCM9, MTMR9, MYH9, NUCKS1, NUDCD1, PAPOLG, PIGM, POLDIP2, RABIF, RLN2, RORA, SP8, THAP1, UBE2D3, ZFAND4,
ZNF264, ZNF772

Weak evidence from PAR-CLIP, PMID 22291592 (2):
AJAP1 EBAG9

Weak evidence from PAR-CLIP, PMID 23446348 (5):
CBS, H3C12, RYK, TIAL1, TUBB2A

Weak evidence from PAR-CLIP, PMID 23592263 (3):
- E2F3 (E2F transcription factor 3)
- MARCKS (myristoylated alanine rich protein kinase C substrate)
- SORCS2 (sortilin related VPS10 domain containing receptor 2)

Weak evidence from PAR-CLIP, PMID 26701625 (5):
- ARPIN (actin related protein 2/3 complex inhibitor)
- PDLIM5 (PDZ and LIM domain 5)
- RAB5B (RAB5B, member RAS oncogene family)
- SLC25A22 (solute carrier family 25 member 22)
- TUBB (tubulin beta class I)

Weak evidence from PAR-CLIP, PMID 27292025 (1):
F3
